2 reactions in ModelSEED biochemistry, ordered through shared intermediates.

1. rxn22041 | RXN-11671.c | NADPH + O2 + H+ + 1-16:0-2-18:2-phosphatidylcholine => H2O + NADP + 1-palmitoyl-2-vernoloyl-phosphatidylcholine | EC 1.14.13.-
2. rxn47069 | unnamed reaction | O2 + Reduced flavin + 1-16:0-2-18:2-phosphatidylcholine <=> H2O + H+ + Flavin + 1-palmitoyl-2-vernoloyl-phosphatidylcholine

Name of this MetaCyc pathway: vernolate biosynthesis II
Classes: Epoxylated Fatty Acid Biosynthesis; Vernolate Biosynthesis; Unsaturated Fatty Acid Biosynthesis; Fatty Acid Biosynthesis; Fatty Acid and Lipid Biosynthesis